Causal activity model. Organism: Homo sapiens.

1. protein domain specific binding, enabled by IFIH1 [PMID 28031478]
   input: TRIM65 [PMID 28031478]

2. activity of IFIH1 [PMID 28031478]
   is causally upstream of or within protein complex oligomerization [PMID 28031478]

3. activity of TRIM65 [PMID 28031478]
   is causally upstream of or within antiviral innate immune response [PMID 28031478]

4. activity of TRIM65 [PMID 28031478]
   is causally upstream of or within interferon-beta production [PMID 28031478]

5. activity of TRIM65 [PMID 28031478]
   is causally upstream of or within step 6 (positive regulation of protein oligomerization) [PMID 28031478]

6. positive regulation of protein oligomerization
   input: IFIH1 [PMID 28031478]

7. ubiquitin-protein transferase activity, enabled by TRIM65 [PMID 28031478]
   is causally upstream of or within step 8 (protein K63-linked ubiquitination) [PMID 28031478]

8. protein K63-linked ubiquitination
   input: IFIH1 [PMID 28031478]

9. activity of TRIM65 [PMID 28031478]
   is causally upstream of or within type I interferon-mediated signaling pathway [PMID 28031478]

10. protein domain specific binding, enabled by TRIM65 [PMID 28031478]
   input: IFIH1 [PMID 28031478]
Other statements:
- IFIH1
- IFIH1 (located in cytoplasm) [PMID 28031478]
- TRIM65
- TRIM65 (located in cytoplasm) [PMID 28031478]
- antiviral innate immune response
- interferon-beta production
- molecular_function
- protein K63-linked ubiquitination
- ubiquitin-protein transferase activity

Gene products: IFIH1, TRIM65

Model: enabled by IFIH1 Hsap PMID:28031478